Organism: Homo sapiens (Human)

Member: Aldo-keto reductase family 1 member C1, gene AKR1C1, UniProt Q04828, EC 1.1.1.-, 1.1.1.112, 1.1.1.209, 1.1.1.210, 1.1.1.357, 1.1.1.51, 1.1.1.53, 1.1.1.62, 1.3.1.20, 1.1.1.149, 1.1.1.270
  a 3-oxosteroid + NADPH + H(+) => a 3alpha-hydroxysteroid + NADP(+) [RHEA:34783] PMID:10998348, PMID:11013348, PMID:11995921, PMID:12604236
  a 3-oxosteroid + NADPH + H(+) => a 3beta-hydroxysteroid + NADP(+) [RHEA:34787] PMID:10998348, PMID:14672942, PMID:19218247
  a 17-oxo steroid + NADPH + H(+) => a 17beta-hydroxy steroid + NADP(+) [RHEA:69284] PMID:10998348
  progesterone + NADPH + H(+) => (20S)-hydroxypregn-4-en-3-one + NADP(+) [RHEA:42112] PMID:10998348, PMID:11013348, PMID:12604236
  17alpha-hydroxyprogesterone + NADPH + H(+) => (17R,20S)-17,20-dihydroxypregn-4-en-3-one + NADP(+) [RHEA:15857] PMID:11013348
  3beta-hydroxy-5beta-pregnane-20-one + NADPH + H(+) => 3beta,20alpha-dihydroxy-5beta-pregnane + NADP(+) [RHEA:65496] PMID:10998348
  5alpha-pregnane-3,20-dione + NADPH + H(+) => 3alpha-hydroxy-5alpha-pregnan-20-one + NADP(+) [RHEA:84155] PMID:12604236
  3alpha-hydroxy-5alpha-pregnan-20-one + NADPH + H(+) => 3alpha,20alpha-dihydroxy-5alpha-pregnane + NADP(+) [RHEA:84159] PMID:11995921, PMID:12604236
  5alpha-pregnane-3,20-dione + NADPH + H(+) => 20alpha-hydroxy-5alpha-pregnane-3-one + NADP(+) [RHEA:84163] PMID:11995921, PMID:12604236
  20alpha-hydroxy-5alpha-pregnane-3-one + NADPH + H(+) => 3alpha,20alpha-dihydroxy-5alpha-pregnane + NADP(+) [RHEA:84187] PMID:12604236
  5beta-pregnan-3,20-dione + NADPH + H(+) => 3alpha-hydroxy-5beta-pregnan-20-one + NADP(+) [RHEA:69016] PMID:11995921, PMID:12604236
  3alpha-hydroxy-5beta-pregnan-20-one + NADPH + H(+) => 3alpha,20alpha-dihydroxy-5beta-pregnane + NADP(+) [RHEA:84175] PMID:12604236
  5beta-pregnan-3,20-dione + NADPH + H(+) => 20alpha-hydroxy-5beta-pregnan-3-one + NADP(+) [RHEA:42168] PMID:10998348, PMID:12604236
  20alpha-hydroxy-5beta-pregnan-3-one + NADPH + H(+) => 3alpha,20alpha-dihydroxy-5beta-pregnane + NADP(+) [RHEA:84183] PMID:12604236
  5beta-pregnan-3,20-dione + NADPH + H(+) => 3beta-hydroxy-5beta-pregnane-20-one + NADP(+) [RHEA:22944] PMID:10998348
  5alpha-dihydrodeoxycorticosterone + NADPH + H(+) => 3alpha,21-dihydroxy-5alpha-pregnane-20-one + NADP(+) [RHEA:84143] PMID:11995921, PMID:12604236
  17beta-hydroxy-5alpha-androstan-3-one + NADPH + H(+) => 5alpha-androstane-3alpha,17beta-diol + NADP(+) [RHEA:42116] PMID:10998348, PMID:14672942
  17beta-hydroxy-5alpha-androstan-3-one + NADPH + H(+) => 5alpha-androstane-3beta,17beta-diol + NADP(+) [RHEA:16297] PMID:14672942, PMID:19218247
  5alpha-androstan-3,17-dione + NADPH + H(+) => 17beta-hydroxy-5alpha-androstan-3-one + NADP(+) [RHEA:42120] PMID:10998348
  androst-4-ene-3,17-dione + NADPH + H(+) => testosterone + NADP(+) [RHEA:14981] PMID:10998348
  androsterone + NADPH + H(+) => 5alpha-androstane-3alpha,17beta-diol + NADP(+) [RHEA:42156] PMID:10998348
  estrone + NADPH + H(+) => 17beta-estradiol + NADP(+) [RHEA:24616] PMID:10998348
  5alpha-androstan-3,17-dione + NADPH + H(+) => androsterone + NADP(+) [RHEA:20377] PMID:10998348
  5alpha-dihydrotestosterone sulfate + NADPH + H(+) => (3beta,5alpha,17beta)-3-hydroxyandrostan-17-yl sulfate + NADP(+) [RHEA:53120] PMID:19218247
  5alpha-dihydrotestosterone 17-O-(beta-D-glucuronate) + NADPH + H(+) => 3beta-hydroxy-5alpha-androstane 17-O-(beta-D-glucuronate) + NADP(+) [RHEA:85523] PMID:19218247
  (1R,2R)-1,2-dihydrobenzene-1,2-diol + NADP(+) = catechol + NADPH + H(+) [RHEA:16729] PMID:8486699, PMID:8573067
  (S)-indan-1-ol + NADP(+) = indan-1-one + NADPH + H(+) [RHEA:16321] PMID:8573067
  5alpha-androstane-3alpha,17beta-diol + NAD(+) = androsterone + NADH + H(+) [RHEA:42124] PMID:10998348
  5alpha-androstane-3alpha,17beta-diol + NAD(+) = 17beta-hydroxy-5alpha-androstan-3-one + NADH + H(+) [RHEA:42004] PMID:10998348
  17beta-estradiol + NAD(+) = estrone + NADH + H(+) [RHEA:24612] PMID:10998348
  (17R,20S)-17,20-dihydroxypregn-4-en-3-one + NAD(+) = 17alpha-hydroxyprogesterone + NADH + H(+) [RHEA:15853] PMID:11013348
  (20S)-hydroxypregn-4-en-3-one + NAD(+) = progesterone + NADH + H(+) [RHEA:42108] PMID:10998348
  (S)-indan-1-ol + NAD(+) = indan-1-one + NADH + H(+) [RHEA:16317] PMID:8573067
  Regulation: Inhibited by hexestrol with an IC(50) of 9.5 uM, 1,10-phenanthroline with an IC(50) of 55 uM, 1,7-phenanthroline with an IC(50) of 72 uM, flufenamic acid with an IC(50) of 6.0 uM, indomethacin with an IC(50) of 140 uM, ibuprofen with an IC(50) of 950 uM, lithocholic acid with an IC(50) of 25 uM, ursodeoxycholic acid with an IC(50) of 340 uM and chenodeoxycholic acid with an IC(50) of 570 uM (PubMed:8573067). The oxidation reaction is inhibited by low micromolar concentrations of NADPH (PubMed:14672942). Inhibited by benzodiazepines.
  Location: Cytoplasm, cytosol
  Evidence for the pathway: experimental (PMID:14672942)
Member: Aldo-keto reductase family 1 member C2, gene AKR1C2, UniProt P52895, EC 1.1.1.112, 1.1.1.209, 1.1.1.51, 1.1.1.62, 1.3.1.20, 1.1.1.357
  a 3-oxosteroid + NADPH + H(+) => a 3alpha-hydroxysteroid + NADP(+) [RHEA:34783] PMID:10998348, PMID:11995921, PMID:12604236, PMID:14672942, PMID:15929998, PMID:19218247, PMID:21802064, PMID:24434280
  5alpha-pregnane-3,20-dione + NADPH + H(+) => 3alpha-hydroxy-5alpha-pregnan-20-one + NADP(+) [RHEA:84155] PMID:11995921, PMID:12416991, PMID:12604236, PMID:21802064
  3alpha-hydroxy-5alpha-pregnan-20-one + NADPH + H(+) => 3alpha,20alpha-dihydroxy-5alpha-pregnane + NADP(+) [RHEA:84159] PMID:11995921, PMID:12604236
  5alpha-pregnane-3,20-dione + NADPH + H(+) => 20alpha-hydroxy-5alpha-pregnane-3-one + NADP(+) [RHEA:84163] PMID:11995921, PMID:12416991, PMID:12604236
  20alpha-hydroxy-5alpha-pregnane-3-one + NADPH + H(+) => 3alpha,20alpha-dihydroxy-5alpha-pregnane + NADP(+) [RHEA:84187] PMID:12604236
  5beta-pregnan-3,20-dione + NADPH + H(+) => 3alpha-hydroxy-5beta-pregnan-20-one + NADP(+) [RHEA:69016] PMID:12416991, PMID:12604236
  3alpha-hydroxy-5beta-pregnan-20-one + NADPH + H(+) => 3alpha,20alpha-dihydroxy-5beta-pregnane + NADP(+) [RHEA:84175] PMID:12604236
  5beta-pregnan-3,20-dione + NADPH + H(+) => 20alpha-hydroxy-5beta-pregnan-3-one + NADP(+) [RHEA:42168] PMID:11995921, PMID:12604236
  20alpha-hydroxy-5beta-pregnan-3-one + NADPH + H(+) => 3alpha,20alpha-dihydroxy-5beta-pregnane + NADP(+) [RHEA:84183] PMID:12604236, PMID:9716498
  5alpha-dihydrodeoxycorticosterone + NADPH + H(+) => 3alpha,21-dihydroxy-5alpha-pregnane-20-one + NADP(+) [RHEA:84143] PMID:11995921, PMID:12604236
  17beta-hydroxy-5alpha-androstan-3-one + NADPH + H(+) => 5alpha-androstane-3alpha,17beta-diol + NADP(+) [RHEA:42116] PMID:10998348, PMID:11514561, PMID:14672942, PMID:15929998, PMID:19218247, PMID:24434280
  5alpha-androstan-3,17-dione + NADPH + H(+) => androsterone + NADP(+) [RHEA:20377] PMID:10998348, PMID:9716498
  5alpha-dihydrotestosterone sulfate + NADPH + H(+) => (3alpha,5alpha,17beta)-3-hydroxy-androstan-17-yl sulfate + NADP(+) [RHEA:53136] PMID:19218247
  5alpha-dihydrotestosterone 17-O-(beta-D-glucuronate) + NADPH + H(+) => 3beta-hydroxy-5alpha-androstane 17-O-(beta-D-glucuronate) + NADP(+) [RHEA:85523] PMID:14672942, PMID:19218247
  androst-4-ene-3,17-dione + NADPH + H(+) => testosterone + NADP(+) [RHEA:14981] PMID:15929998, PMID:17034817, PMID:11514561, PMID:17442338
  5alpha-androstan-3,11,17-trione + NADPH + H(+) => 3alpha-hydroxy-5alpha-androstan-11,17-dione + NADP(+) [RHEA:85551] PMID:31926269
  17beta-hydroxy-5alpha-androstan-3,11-dione + NADPH + H(+) => 3alpha,17beta-dihydroxy-5alpha-androstan-11-one + NADP(+) [RHEA:85559] PMID:31926269
  17beta-hydroxy-5alpha-androstan-3,11-dione + NADPH + H(+) => 3beta,17beta-dihydroxy-5alpha-androstan-11-one + NADP(+) [RHEA:85563] PMID:31926269
  estrone + NADPH + H(+) => 17beta-estradiol + NADP(+) [RHEA:24616] PMID:10998348
  progesterone + NADPH + H(+) => (20S)-hydroxypregn-4-en-3-one + NADP(+) [RHEA:42112] PMID:10998348, PMID:24434280
  prostaglandin D2 + NADPH + H(+) = 11beta-prostaglandin F2 + NADP(+) [RHEA:45316] PMID:9716498
  (S)-indan-1-ol + NADP(+) = indan-1-one + NADPH + H(+) [RHEA:16321] PMID:15929998, PMID:9716498
  (1R,2R)-1,2-dihydrobenzene-1,2-diol + NADP(+) = catechol + NADPH + H(+) [RHEA:16729] PMID:8573067
  (S)-indan-1-ol + NAD(+) = indan-1-one + NADH + H(+) [RHEA:16317] PMID:8573067
  5alpha-androstane-3alpha,17beta-diol + NAD(+) = 17beta-hydroxy-5alpha-androstan-3-one + NADH + H(+) [RHEA:42004] PMID:10998348, PMID:14672942
  17beta-estradiol + NAD(+) = estrone + NADH + H(+) [RHEA:24612] PMID:10998348
  5alpha-androstane-3alpha,17beta-diol + NAD(+) = androsterone + NADH + H(+) [RHEA:42124] PMID:14672942
  (20S)-hydroxypregn-4-en-3-one + NAD(+) = progesterone + NADH + H(+) [RHEA:42108] PMID:10998348
  Regulation: Inhibited by bile acids such as lithocholic acid with an IC(50) of 0.07 uM, ursodeoxycholic acid with an IC(50) of 0.08 uM and chenodeoxycholic acid with an IC(50) of 0.13 uM. Inhibited by anti-inflammatory drugs such as flufenamic acid with an IC(50) of 0.9 uM, indomethacin with an IC(50) of 75 uM and ibuprofen with an IC(50) of 6.9 uM. Inhibited by aromatic synthetic compounds such as hexestrol with an IC(50) of 2.8 uM, 1,10-phenanthroline with an IC(50) of 2100 uM and 1,7-phenanthroline with an IC(50) of 1500 uM (PubMed:8573067, PubMed:12416991, PubMed:9716498). Not affected by fluoxetine, paroxetine, sertraline, norfluoxetine, carbamazepine, clozapine, flurbiprofen, or bromosulfophthalein (PubMed:12416991). The oxidation reaction is inhibited by low micromolar concentrations of NADPH (PubMed:14672942). Inhibited by anti-anxiety drugs benzodiazepines (PubMed:11995921).
  Location: Cytoplasm, cytosol
  Function: Cytosolic aldo-keto reductase that catalyzes NADPH-dependent reduction of ketosteroids to hydroxysteroids. Displays broad substrate specificity with distinct positional and stereochemistry, primarily generating 3alpha-hydroxysteroids, but also 3beta-, 17beta- and 20alpha-hydroxysteroids (PubMed:8920937, PubMed:9716498, PubMed:10998348, PubMed:12416991, PubMed:11995921, PubMed:12604236, PubMed:14672942, PubMed:19218247, PubMed:21802064, PubMed:11514561, PubMed:15929998, PubMed:17034817, PubMed:17442338, PubMed:24434280). Required for male sex determination as a component of the 'backdoor' androgen biosynthesis pathway that generates 5alpha-dihydrotestosterone (5alpha-DHT) via pregnanes. Acts together with AKR1C4 to convert 5alpha-dihydroprogesterone (5alpha-DHP) to 3alpha-hydroxy-5alpha-pregnan-20-one (3alpha,5alpha-THP/allopregnanolone), leading to 5alpha-DHT secretion necessary for embryonic gonad differentiation into testis (PubMed:12416991, PubMed:21802064). In androgen catabolism, may predominantly act as a phase I enzyme by introducing a hydroxyl group prior to conjugation. It can nevertheless participate in the alternative phase II pathway by directly reducing sulfate- or glucuronide-conjugated androgens (PubMed:10998348, PubMed:11514561, PubMed:14672942, PubMed:15929998, PubMed:19218247, PubMed:24434280). In neurosteroid biosynthesis, may preferentially reduce 5alpha-dihydroprogesterone (5-alpha-DHP) and 5alpha-dihydrodeoxycorticosterone (5-alpha-DHDOC) precursors to 3alpha-hydroxy-5alpha-pregnan-20-one (3alpha,5alpha-THP/allopregnanolone) and 3alpha,21-dihydroxy-5alpha-pregnane-20-one (3alpha,5alpha-THDOC) neuroactive steroids known to alter neural excitability via allosteric activation of gamma-aminobutyric acid type A receptors (GABAAR) (PubMed:11995921, PubMed:12416991, PubMed:12604236). Regulates ligand availability for steroid hormone receptors. Catalyzes the inactivation of 5alpha-DHT and progesterone converting them into 3alpha/beta-androstanediols and (20S)-hydroxypregn-4-en-3-one, respectively (PubMed:10998348, PubMed:24434280). Can form 17beta-hydroxysteroids such as testosterone and estradiol albeit with lower efficiency when compared to AKR1C3 (PubMed:10998348). May contribute to the metabolism of adrenal-derived androgens via reduction of 11-keto-5alpha-androstane-3,17-dione (11K-Adione) into 11-ketoandrosterone (11KAST) and of 11-ketodihydrotestosterone (11KDHT) into 11-keto-5alpha-androstane-3alpha/beta,17beta-diol (11K-A3alphadiol) (PubMed:31926269). May also play a role in prostaglandin (PG) metabolism by reducing PGD2 to 11beta-PGF2 (PubMed:9716498). Also able to metabolize xenobiotics (S)-indan-1-ol and trans-1,2-dihydrobenzene-1,2-diols (PubMed:8573067, PubMed:9716498). In vitro can efficiently catalyze bidirectional conversion between ketosteroids and hydroxysteroids using NADPH/NADP(+) or NADH/NAD(+) as cofactors. In vivo however, the reductase activity prevails since the major reducing cofactor NADPH inhibits NAD(+)-dependent oxidase activity (PubMed:14672942, PubMed:21802064).
  Evidence for the pathway: experimental (PMID:14672942)
Member: Aldo-keto reductase family 1 member C4, gene AKR1C4, UniProt P17516, EC 1.1.1.-, 1.1.1.209, 1.1.1.210, 1.1.1.51, 1.1.1.53, 1.1.1.62, 1.1.1.357, 1.1.1.225
  a 3-oxosteroid + NADPH + H(+) => a 3alpha-hydroxysteroid + NADP(+) [RHEA:34783] PMID:10634139, PMID:10998348, PMID:11158055, PMID:14672942, PMID:19218247, PMID:21802064, PMID:7650035, PMID:8172617
  5alpha-pregnane-3,20-dione + NADPH + H(+) => 3alpha-hydroxy-5alpha-pregnan-20-one + NADP(+) [RHEA:84155] PMID:12604236, PMID:21802064
  3alpha-hydroxy-5alpha-pregnan-20-one + NADPH + H(+) => 3alpha,20alpha-dihydroxy-5alpha-pregnane + NADP(+) [RHEA:84159] PMID:12604236
  5alpha-pregnane-3,20-dione + NADPH + H(+) => 20alpha-hydroxy-5alpha-pregnane-3-one + NADP(+) [RHEA:84163] PMID:12604236
  20alpha-hydroxy-5alpha-pregnane-3-one + NADPH + H(+) => 3alpha,20alpha-dihydroxy-5alpha-pregnane + NADP(+) [RHEA:84187] PMID:12604236
  5beta-pregnan-3,20-dione + NADPH + H(+) => 3alpha-hydroxy-5beta-pregnan-20-one + NADP(+) [RHEA:69016] PMID:12604236
  3alpha-hydroxy-5beta-pregnan-20-one + NADPH + H(+) => 3alpha,20alpha-dihydroxy-5beta-pregnane + NADP(+) [RHEA:84175] PMID:12604236
  5beta-pregnan-3,20-dione + NADPH + H(+) => 20alpha-hydroxy-5beta-pregnan-3-one + NADP(+) [RHEA:42168] PMID:12604236
  20alpha-hydroxy-5beta-pregnan-3-one + NADPH + H(+) => 3alpha,20alpha-dihydroxy-5beta-pregnane + NADP(+) [RHEA:84183] PMID:12604236
  5alpha-dihydrodeoxycorticosterone + NADPH + H(+) => 3alpha,21-dihydroxy-5alpha-pregnane-20-one + NADP(+) [RHEA:84143] PMID:12604236
  17beta-hydroxy-5alpha-androstan-3-one + NADPH + H(+) => 5alpha-androstane-3alpha,17beta-diol + NADP(+) [RHEA:42116] PMID:10998348, PMID:11158055, PMID:14672942, PMID:19218247
  17beta-hydroxy-5alpha-androstan-3-one + NADPH + H(+) => 5alpha-androstane-3beta,17beta-diol + NADP(+) [RHEA:16297] PMID:14672942
  5alpha-dihydrotestosterone sulfate + NADPH + H(+) => (3alpha,5alpha,17beta)-3-hydroxy-androstan-17-yl sulfate + NADP(+) [RHEA:53136] PMID:19218247
  5alpha-dihydrotestosterone sulfate + NADPH + H(+) => (3beta,5alpha,17beta)-3-hydroxyandrostan-17-yl sulfate + NADP(+) [RHEA:53120] PMID:19218247
  5alpha-dihydrotestosterone 17-O-(beta-D-glucuronate) + NADPH + H(+) => 3alpha-hydroxy-5alpha-androstane 17-O-(beta-D-glucuronate) + NADP(+) [RHEA:53112] PMID:19218247
  5alpha-androstan-3,17-dione + NADPH + H(+) => androsterone + NADP(+) [RHEA:20377] PMID:10998348, PMID:7650035
  androst-4-ene-3,17-dione + NADPH + H(+) => testosterone + NADP(+) [RHEA:14981] PMID:10998348
  5alpha-androstan-3,11,17-trione + NADPH + H(+) => 3alpha-hydroxy-5alpha-androstan-11,17-dione + NADP(+) [RHEA:85551] PMID:31926269
  5alpha-androstan-3,11,17-trione + NADPH + H(+) => 3beta-hydroxy-5alpha-androstan-11,17-dione + NADP(+) [RHEA:85555] PMID:31926269
  17beta-hydroxy-5alpha-androstan-3,11-dione + NADPH + H(+) => 3alpha,17beta-dihydroxy-5alpha-androstan-11-one + NADP(+) [RHEA:85559] PMID:31926269
  17beta-hydroxy-5alpha-androstan-3,11-dione + NADPH + H(+) => 3beta,17beta-dihydroxy-5alpha-androstan-11-one + NADP(+) [RHEA:85563] PMID:31926269
  estrone + NADPH + H(+) => 17beta-estradiol + NADP(+) [RHEA:24616] PMID:10998348
  progesterone + NADPH + H(+) => (20S)-hydroxypregn-4-en-3-one + NADP(+) [RHEA:42112] PMID:10998348, PMID:11158055
  5alpha-androstane-3alpha,17beta-diol + NAD(+) = androsterone + NADH + H(+) [RHEA:42124] PMID:14672942
  chlordecone alcohol + NADP(+) = chlordecone + NADPH + H(+) [RHEA:14401] PMID:2187532
  testosterone + NAD(+) = androst-4-ene-3,17-dione + NADH + H(+) [RHEA:14929] PMID:10998348
  5alpha-androstane-3alpha,17beta-diol + NAD(+) = 17beta-hydroxy-5alpha-androstan-3-one + NADH + H(+) [RHEA:42004] PMID:10998348, PMID:14672942
  17beta-estradiol + NAD(+) = estrone + NADH + H(+) [RHEA:24612] PMID:10998348
  (20S)-hydroxypregn-4-en-3-one + NAD(+) = progesterone + NADH + H(+) [RHEA:42108] PMID:10998348
  Regulation: Inhibited by nonsteroidal the anti-inflammatory drugs (NSAID) flufenamic (PubMed:14672942). The oxidation reaction is inhibited by low micromolar concentrations of NADPH (PubMed:14672942).
  Location: Cytoplasm, cytosol
  Function: Cytosolic aldo-keto reductase that catalyzes NADPH-dependent reduction of ketosteroids to hydroxysteroids. Displays broad substrate specificity with distinct positional and stereochemistry, primarily generating 3alpha/beta-, 17beta- and 20alpha-hydroxysteroids (PubMed:10634139, PubMed:10998348, PubMed:11158055, PubMed:14672942, PubMed:1530633, PubMed:12604236, PubMed:19218247, PubMed:21802064, PubMed:7650035). Required for male sex determination as a component of the 'backdoor' androgen biosynthesis pathway that generates 5alpha-dihydrotestosterone (5alpha-DHT) via pregnanes. Acts together with AKR1C2 to convert 5alpha-dihydroprogesterone (5alpha-DHP) to 3alpha-hydroxy-5alpha-pregnan-20-one (3alpha,5alpha-THP/allopregnanolone), leading to 5alpha-DHT secretion necessary for embryonic gonad differentiation into testis (PubMed:21802064). May regulate the concentrations of circulating neurosteroids. Reduces 5alpha-dihydroprogesterone (5-alpha-DHP) and 5alpha-dihydrodeoxycorticosterone (5-alpha-DHDOC) precursors to 3alpha-hydroxy-5alpha-pregnan-20-one (3alpha,5alpha-THP/allopregnanolone) and 3alpha,21-dihydroxy-5alpha-pregnane-20-one (3alpha,5alpha-THDOC) neuroactive steroids known to alter neural excitability via allosteric activation of gamma-aminobutyric acid type A receptors (GABAAR) (PubMed:12604236). Regulates ligand availability for steroid hormone receptors. Catalyzes the inactivation of 5alpha-DHT and progesterone converting them into 3alpha/beta-androstanediols and (20S)-hydroxypregn-4-en-3-one, respectively (PubMed:10998348, PubMed:11158055, PubMed:14672942). May contribute to the metabolism of adrenal-derived androgens via reduction of 11-keto-5alpha-androstane-3,17-dione (11K-Adione) into 11-ketoandrosterone (11KAST) and of 11-ketodihydrotestosterone (11KDHT) into 11-keto-5alpha-androstane-3alpha/beta,17beta-diol (11K-A3diol) (PubMed:31926269). Catalyzes the reduction of estrone into 17beta-estradiol but with low efficiency (PubMed:14672942). In androgen catabolism, may predominantly act as a phase I enzyme by introducing a hydroxyl group prior to conjugation. It can nevertheless participate in the alternative phase II pathway by directly reducing sulfate- or glucuronide-conjugated androgens (PubMed:19218247). Catalyzes the biotransformation of the pesticide chlordecone (kepone) to its corresponding alcohol, leading to increased biliary excretion of the pesticide and concomitant reduction of its neurotoxicity since bile is the major excretory route (PubMed:2427522). In vitro can efficiently catalyze bidirectional conversion between ketosteroids and hydroxysteroids using NADPH/NADP(+) or NADH/NAD(+) as cofactors. In vivo however, the reductase activity prevails since the major reducing cofactor NADPH inhibits NAD(+)-dependent oxidase activity (PubMed:14672942).
  Evidence for the pathway: experimental (PMID:14672942)
Member: Carbohydrate sulfotransferase 10, gene CHST10, UniProt O43529, EC 2.8.2.-
  3-O-{beta-D-GlcA-(1->[3)-alpha-D-Xyl-(1->3)-beta-D-GlcA-(1->](n)-4)-beta-D-Xyl-(1->4)-Rib-ol-P-Rib-ol-P-3-beta-D-GalNAc-(1->3)-beta-D-GlcNAc-(1->4)-O-6-P-alpha-D-Man}-L-Thr-[protein] + 3'-phosphoadenylyl sulfate => 3-O-{O-3-S-beta-D-GlcA-(1->[3)-alpha-D-Xyl-(1->3)-beta-D-GlcA-(1->](n)-4)-beta-D-Xyl-(1->4)-Rib-ol-P-Rib-ol-P-3-beta-D-GalNAc-(1->3)-beta-D-GlcNAc-(1->4)-O-6-P-alpha-D-Man}-L-Thr-[protein] + adenosine 3',5'-bisphosphate + H(+) [RHEA:68304] PMID:32149355
  17beta-estradiol 3-O-(beta-D-glucuronate) + 3'-phosphoadenylyl sulfate => 17beta-estradiol 3-O-(3-sulfo-beta-D-glucuronate) + adenosine 3',5'-bisphosphate + H(+) [RHEA:68696] PMID:23269668
  17beta-estradiol 3-O-(beta-D-glucuronate) 17-sulfate + 3'-phosphoadenylyl sulfate => 17beta-estradiol 3-O-(3-sulfo-beta-D-glucuronate) 17-sulfate + adenosine 3',5'-bisphosphate + H(+) [RHEA:68660] PMID:23269668
  17beta-estradiol 17-O-(beta-D-glucuronate) + 3'-phosphoadenylyl sulfate => 17beta-estradiol 17-O-(3-sulfo-beta-D-glucuronate) + adenosine 3',5'-bisphosphate + H(+) [RHEA:68664] PMID:23269668
  16alpha,17beta-estriol 3-O-(beta-D-glucuronate) + 3'-phosphoadenylyl sulfate => 16alpha,17beta-estriol 3-O-(3-sulfo-beta-D-glucuronate) + adenosine 3',5'-bisphosphate + H(+) [RHEA:68668] PMID:23269668
  16alpha,17beta-estriol 16-O-(beta-D-glucuronate) + 3'-phosphoadenylyl sulfate => 16alpha,17beta-estriol 16-O-(3-sulfo-beta-D-glucuronate) + adenosine 3',5'-bisphosphate + H(+) [RHEA:68672] PMID:23269668
  16alpha,17beta-estriol 17-O-(beta-D-glucuronate) + 3'-phosphoadenylyl sulfate => 16alpha,17beta-estriol 17-O-(3-sulfo-beta-D-glucuronate) + adenosine 3',5'-bisphosphate + H(+) [RHEA:68700] PMID:23269668
  estrone 3-O-(beta-D-glucuronate) + 3'-phosphoadenylyl sulfate => estrone 3-O-(3-sulfo-beta-D-glucuronate) + adenosine 3',5'-bisphosphate + H(+) [RHEA:68676] PMID:23269668
  3alpha,20alpha-dihydroxy-5beta-pregnane 3-O-(beta-D-glucuronate) + 3'-phosphoadenylyl sulfate => 3alpha,20alpha-dihydroxy-5beta-pregnane 3-O-(3-sulfo-beta-D-glucuronate) + adenosine 3',5'-bisphosphate + H(+) [RHEA:68680] PMID:23269668
  testosterone 17-O-(beta-D-glucuronate) + 3'-phosphoadenylyl sulfate => testosterone 17-O-(3-sulfo-beta-D-glucuronate) + adenosine 3',5'-bisphosphate + H(+) [RHEA:68684] PMID:23269668
  3beta-androst-5-en-17-one 3-O-(beta-D-glucuronate) + 3'-phosphoadenylyl sulfate => 3beta-androst-5-en-17-one 3-O-(3-sulfo-beta-D-glucuronate) + adenosine 3',5'-bisphosphate + H(+) [RHEA:68688] PMID:23269668
  3alpha,17alpha-dihydroxy-5beta-androstane-11-one-17beta-carboxylate 3-O-(beta-D-glucuronate) + 3'-phosphoadenylyl sulfate => 3alpha,17alpha-dihydroxy-5beta-androstane-11-one-17beta-carboxylate 3-O-(3-sulfo-beta-D-glucuronate) + adenosine 3',5'-bisphosphate + H(+) [RHEA:68692] PMID:23269668
  3alpha-hydroxyetiocholan-17-one 3-O-(beta-D-glucuronate) + 3'-phosphoadenylyl sulfate => 3alpha-hydroxyetiocholan-17-one 3-O-(3-sulfo-beta-D-glucuronate) + adenosine 3',5'-bisphosphate + H(+) [RHEA:68704] PMID:23269668
  Location: Golgi apparatus membrane; Single-pass type II membrane protein
  Function: Catalyzes the transfer of sulfate from 3'-phosphoadenylyl sulfate (PAPS) to position 3 of terminal glucuronic acid of both protein- and lipid-linked oligosaccharides. Participates in biosynthesis of HNK-1 carbohydrate structure 3-O-sulfo-beta-D-GlcA-(1->3)-beta-D-Gal-(1->4)-D-GlcNAc-R, a sulfated glucuronyl-lactosaminyl residue carried by many neural recognition molecules, which is involved in cell interactions during ontogenetic development and in synaptic plasticity in the adult. May be indirectly involved in synapse plasticity of the hippocampus, via its role in HNK-1 biosynthesis (PubMed:9478973). Sulfates terminal glucuronyl residue of the laminin globular (LG)-domain binding epitope on DAG1/alpha-dystroglycan and prevents further polymerization by LARGE1 glycosyltransferase. Likely defines the chain length of LG epitope, conferring binding specificity to extracellular matrix components (PubMed:32149355). Plays a role in down-regulating the steroid hormones. Sulfates glucuronidated estrogens and androgens with an impact in hormone cycle and fertility. Has a preference for glucuronyl moiety at the 3-hydroxyl group of a sterol ring rather than the 17-hydroxyl group, showing high catalytic efficiency for 17beta-estradiol 3-O-(beta-D-glucuronate) and dehydroepiandrosterone 3-O-(beta-D-glucuronate) hormones (PubMed:23269668).
  Evidence for the pathway: experimental (PMID:23269668)

Pathway: Steroid metabolism in Homo sapiens (Human). (part 1 of 2)
